Organism: Mesembryanthemum crystallinum (Common ice plant) (Cryophytum crystallinum)

Sub-pathway: myo-inositol from D-glucose 6-phosphate
Step 1 of 2: Inositol-3-phosphate synthase, UniProt Q40271, EC 5.5.1.4
  D-glucose 6-phosphate = 1D-myo-inositol 3-phosphate [RHEA:10716]
  Cofactors: NAD(+)
  Location: Cytoplasm, cytosol. Nucleus
Step 2 of 2: Inositol monophosphatase, gene IMP1, UniProt O49071, EC 3.1.3.25
  a myo-inositol phosphate + H2O = myo-inositol + phosphate [RHEA:24056]
  Cofactors: Mg(2+)
  Regulation: Inhibited by Li(+).
  Function: Responsible for the provision of inositol required for synthesis of phosphatidylinositol and polyphosphoinositides.

Pathway: myo-inositol biosynthesis (polyol metabolism) in Mesembryanthemum crystallinum (Common ice plant) (Cryophytum crystallinum).
